(Gal)2 (GlcNAc)3 (Man)3 (Neu5Ac)1
KEGG glycan G01424

## Properties
  Mass: 1729.6
  Composition: (Gal)2 (GlcNAc)3 (Man)3 (Neu5Ac)1
